2,3-bisphosphoglycerate-independent phosphoglycerate mutase (gene GPMI, UniProt A7H4U3, HMDBP13282); also called BPG-independent PGAM, Phosphoglyceromutase, iPGM

Organism: Campylobacter jejuni subsp. doylei 269.97
EC: 5.4.2.12
Specific function: Catalyzes the interconversion of 2-phosphoglycerate and 3-phosphoglycerate.
Domains: Metalloenzyme (PF01676), iPGM_N (PF06415)

Pathways:
Biosynthesis of amino acids (map01230); Biosynthesis of secondary metabolites (map01110); Carbon metabolism (map01200); Glycine, serine and threonine metabolism (map00260); glycolysis; Glycolysis / Gluconeogenesis (map00010); Methane metabolism (map00680); Microbial metabolism in diverse environments (map01120)

Gene Ontology:
Biological process: glycolysis; glucose catabolic process
Cellular component: cytoplasm
Molecular function: manganese ion binding; 2,3-bisphosphoglycerate-independent phosphoglycerate mutase activity